A logical model


Species
- CellDensity_High: levels 0-1
- CellDensity_Low: levels 0-1
- Stiff_ECM: levels 0-1
- ECM: levels 0-1
- GF: levels 0-1
- GF_High: levels 0-1
- RTK: levels 0-1
- Shc: levels 0-1
- Grb2: levels 0-1
- SOS: levels 0-1
- Ras: levels 0-1
- RAF: levels 0-1
- MEK: levels 0-1
- ERK: levels 0-1
- mTORC2: levels 0-1
- PI3K: levels 0-1
- PIP3: levels 0-1
- PDK1: levels 0-1
- AKT_B: levels 0-1
- p110_H: levels 0-1
- PI3K_H: levels 0-1
- AKT_H: levels 0-1
- FoxO3: levels 0-1
- PLCgamma: levels 0-1
- IP3: levels 0-1
- Ca2p: levels 0-1
- Nedd4L: levels 0-1
- FoxO1: levels 0-1
- p21_mRNA: levels 0-1
- TSC2: levels 0-1
- PRAS40: levels 0-1
- DAG: levels 0-1
- Rheb: levels 0-1
- mTORC1: levels 0-1
- S6K: levels 0-1
- eIF4E: levels 0-1
- GSK3: levels 0-1
- Integrin: levels 0-1
- FAK: levels 0-1
- Src: levels 0-1
- Nectin3: levels 0-1
- Necl5: levels 0-1
- SPRY2: levels 0-1
- J_Ecadherin: levels 0-1
- J_bcatenin: levels 0-1
- J_acatenin: levels 0-1
- FocalAdhesions: levels 0-1
- Stress_Fibers: levels 0-1
- YAP: levels 0-1
- TRIO: levels 0-1
- WT1: levels 0-1
- TAZ: levels 0-1
- Ecadherin_mRNA_H: levels 0-1
- ApicalBasal_Pol: levels 0-1
- Mst1_2: levels 0-1
- Lats1_2: levels 0-1
- AMOT: levels 0-1
- miR_29c: levels 0-1
- PTEN_c: levels 0-1
- Merlin: levels 0-1
- IQGAP1_LeadingE: levels 0-1
- Horizontal_Pol: levels 0-1
- Rac1: levels 0-1
- PAK1: levels 0-1
- Fast_Migration: levels 0-1
- IKKa: levels 0-1
- NfkB: levels 0-1
- c_Myb: levels 0-1
- N_bcatenin: levels 0-1
- SNAI1: levels 0-1
- LEF1: levels 0-1
- SNAI2: levels 0-1
- Twist: levels 0-1
- miR_34: levels 0-1
- miR_200: levels 0-1
- ZEB1_H: levels 0-1
- ZEB1: levels 0-1
- N_bcatenin_H: levels 0-1
- Ecadherin_mRNA: levels 0-1
- b_catenin_TCF4: levels 0-1
- p21: levels 0-1
- pRB: levels 0-1
- p27Kip1: levels 0-1
- Myc: levels 0-1
- CyclinD1: levels 0-1
- E2F1: levels 0-1
- CyclinE: levels 0-1
- ORC: levels 0-1
- Cdc6: levels 0-1
- Cdt1: levels 0-1
- Pre_RC: levels 0-1
- geminin: levels 0-1
- CyclinA_mRNA: levels 0-1
- Emi1: levels 0-1
- FoxM1: levels 0-1
- Cdc25A: levels 0-1
- Wee1: levels 0-1
- Cdc25B: levels 0-1
- Plk1: levels 0-1
- CyclinA: levels 0-1
- Cdc25C: levels 0-1
- CyclinB: levels 0-1
- UbcH10: levels 0-1
- Cdk1: levels 0-1
- pAPC: levels 0-1
- Cdc20: levels 0-1
- Cdh1: levels 0-1
- Replication: levels 0-1
- ATR: levels 0-1
- CHK1: levels 0-1
- f4N_DNA: levels 0-1
- Mad2: levels 0-1
- U_Kinetochores: levels 0-1
- A_Kinetochores: levels 0-1
- Plk1_H: levels 0-1
- Ect2: levels 0-1
- Cytokinesis: levels 0-1
- Trail: levels 0-1
- DR4_5: levels 0-1
- Casp8: levels 0-1
- Casp2: levels 0-1
- MCL_1: levels 0-1
- BCLXL: levels 0-1
- BCL2: levels 0-1
- BAD: levels 0-1
- BIK: levels 0-1
- BIM: levels 0-1
- BID: levels 0-1
- BAK: levels 0-1
- BAX: levels 0-1
- Cyto_C: levels 0-1
- SMAC: levels 0-1
- IAPs: levels 0-1
- Casp9: levels 0-1
- Casp3: levels 0-1
- CAD: levels 0-1

Logical rules
- CellDensity_Low: level 1 if CellDensity_High = 0 and CellDensity_Low = 1 or CellDensity_High = 1; otherwise 0
   inputs: CellDensity_High (activates), CellDensity_Low (activates)
- ECM: level 1 if Stiff_ECM = 0 and ECM = 1 or Stiff_ECM = 1; otherwise 0
   inputs: Stiff_ECM (activates), ECM (activates)
- GF: level 1 if GF = 0 and GF_High = 1 or GF = 1; otherwise 0
   inputs: GF (activates), GF_High (activates)
- RTK: level 1 if GF = 0 and GF_High = 1 and CAD = 0 or GF = 1 and CAD = 0; otherwise 0
   inputs: GF (activates), GF_High (activates), CAD (inhibits)
- Shc: level 1 if GF_High = 1 and RTK = 1 and FAK = 0 and Src = 1 or GF_High = 1 and RTK = 1 and FAK = 1; otherwise 0
   inputs: GF_High (activates), RTK (activates), FAK (activates), Src (activates)
- Grb2: level 1 if RTK = 1 and Shc = 1; otherwise 0
   inputs: RTK (activates), Shc (activates)
- SOS: level 1 if Grb2 = 1; otherwise 0
   inputs: Grb2 (activates)
- Ras: level 1 if Grb2 = 1 and SOS = 1 and Src = 1 and Merlin = 0 or Grb2 = 1 and SOS = 1 and Src = 1 and Merlin = 1 and IQGAP1_LeadingE = 0 and N_bcatenin_H = 1 or Grb2 = 1 and SOS = 1 and Src = 1 and Merlin = 1 and IQGAP1_LeadingE = 1; otherwise 0
   inputs: Grb2 (activates), SOS (activates), Src (activates), Merlin (inhibits), IQGAP1_LeadingE (activates), N_bcatenin_H (activates)
- RAF: level 1 if Ras = 1 and SPRY2 = 0 and Casp3 = 0; otherwise 0
   inputs: Ras (activates), SPRY2 (inhibits), Casp3 (inhibits)
- MEK: level 1 if RAF = 1; otherwise 0
   inputs: RAF (activates)
- ERK: level 1 if MEK = 1 and FocalAdhesions = 0 and N_bcatenin_H = 1 and BIK = 0 or MEK = 1 and FocalAdhesions = 1 and BIK = 0; otherwise 0
   inputs: MEK (activates), FocalAdhesions (activates), N_bcatenin_H (activates), BIK (inhibits)
- mTORC2: level 1 if PIP3 = 0 and S6K = 0 or PIP3 = 1; otherwise 0
   inputs: PIP3 (activates), S6K (inhibits)
- PI3K: level 1 if RTK = 0 and Ras = 1 and FAK = 0 and Src = 1 or RTK = 0 and Ras = 1 and FAK = 1 or RTK = 1 and FAK = 0 and Src = 1 or RTK = 1 and FAK = 1; otherwise 0
   inputs: RTK (activates), Ras (activates), FAK (activates), Src (activates)
- PIP3: level 1 if PI3K = 0 and PI3K_H = 1 or PI3K = 1; otherwise 0
   inputs: PI3K (activates), PI3K_H (activates)
- PDK1: level 1 if PI3K = 1 and PIP3 = 1; otherwise 0
   inputs: PI3K (activates), PIP3 (activates)
- AKT_B: level 1 if mTORC2 = 0 and PIP3 = 1 and PDK1 = 1 and Casp3 = 0 or mTORC2 = 1 and PIP3 = 1 and Casp3 = 0; otherwise 0
   inputs: mTORC2 (activates), PIP3 (activates), PDK1 (activates), Casp3 (inhibits)
- p110_H: level 1 if p110_H = 0 and FoxO3 = 1 and Nedd4L = 0 and YAP = 1 or p110_H = 1 and FoxO3 = 0 and Nedd4L = 0 and YAP = 1 or p110_H = 1 and FoxO3 = 1 and YAP = 1; otherwise 0
   inputs: p110_H (activates), FoxO3 (activates), Nedd4L (inhibits), YAP (activates)
- PI3K_H: level 1 if RTK = 1 and Ras = 1 and PI3K = 1 and p110_H = 1 and PTEN_c = 0; otherwise 0
   inputs: RTK (activates), Ras (activates), PI3K (activates), p110_H (activates), PTEN_c (inhibits)
- AKT_H: level 1 if Ras = 0 and mTORC2 = 1 and PIP3 = 1 and PDK1 = 1 and AKT_B = 1 and p110_H = 1 and PI3K_H = 1 and PAK1 = 1 or Ras = 1 and mTORC2 = 1 and PIP3 = 1 and PDK1 = 1 and AKT_B = 1 and p110_H = 1 and PI3K_H = 1; otherwise 0
   inputs: Ras (activates), mTORC2 (activates), PIP3 (activates), PDK1 (activates), AKT_B (activates), p110_H (activates), PI3K_H (activates), PAK1 (activates)
- FoxO3: level 1 if ERK = 0 and AKT_B = 0 and AKT_H = 0 or ERK = 0 and AKT_B = 0 and AKT_H = 1 and Plk1 = 0 and Plk1_H = 0 or ERK = 0 and AKT_B = 1 and AKT_H = 0 or ERK = 1 and AKT_H = 0 and Plk1 = 0 or ERK = 1 and AKT_H = 0 and Plk1 = 1 and Plk1_H = 0; otherwise 0
   inputs: ERK (inhibits), AKT_B (inhibits), AKT_H (inhibits), Plk1 (inhibits), Plk1_H (inhibits)
- PLCgamma: level 1 if GF_High = 1 and RTK = 1 and Grb2 = 1 and PIP3 = 1 and p110_H = 1 and PI3K_H = 1; otherwise 0
   inputs: GF_High (activates), RTK (activates), Grb2 (activates), PIP3 (activates), p110_H (activates), PI3K_H (activates)
- IP3: level 1 if PLCgamma = 1; otherwise 0
   inputs: PLCgamma (activates)
- Ca2p: level 1 if IP3 = 1; otherwise 0
   inputs: IP3 (activates)
- Nedd4L: level 1 if IP3 = 1 and Ca2p = 1; otherwise 0
   inputs: IP3 (activates), Ca2p (activates)
- FoxO1: level 1 if AKT_H = 0 and Plk1 = 0; otherwise 0
   inputs: AKT_H (inhibits), Plk1 (inhibits)
- p21_mRNA: level 1 if FoxO3 = 0 and FoxO1 = 1 and ZEB1_H = 0 and Myc = 0 or FoxO3 = 1 and FoxO1 = 0 and ZEB1_H = 0 and Myc = 0 or FoxO3 = 1 and FoxO1 = 1 and ZEB1_H = 0; otherwise 0
   inputs: FoxO3 (activates), FoxO1 (activates), ZEB1_H (inhibits), Myc (inhibits)
- TSC2: level 1 if ERK = 0 and AKT_B = 0 or ERK = 0 and AKT_B = 1 and AKT_H = 0 or ERK = 1 and AKT_H = 0; otherwise 0
   inputs: ERK (inhibits), AKT_B (inhibits), AKT_H (inhibits)
- PRAS40: level 1 if AKT_B = 0 and AKT_H = 0 or AKT_B = 1 and AKT_H = 0 and mTORC1 = 0; otherwise 0
   inputs: AKT_B (inhibits), AKT_H (inhibits), mTORC1 (inhibits)
- DAG: level 1 if PLCgamma = 1; otherwise 0
   inputs: PLCgamma (activates)
- Rheb: level 1 if TSC2 = 0 and DAG = 1; otherwise 0
   inputs: TSC2 (inhibits), DAG (activates)
- mTORC1: level 1 if PRAS40 = 0 and Rheb = 0 and GSK3 = 0 and E2F1 = 1 and Casp3 = 0 or PRAS40 = 0 and Rheb = 0 and GSK3 = 1 and E2F1 = 0 and CyclinB = 1 and Cdk1 = 1 and Casp3 = 0 or PRAS40 = 0 and Rheb = 0 and GSK3 = 1 and E2F1 = 1 and Casp3 = 0 or PRAS40 = 0 and Rheb = 1 and GSK3 = 0 and Merlin = 0 and Casp3 = 0 or PRAS40 = 0 and Rheb = 1 and GSK3 = 0 and Merlin = 1 and E2F1 = 1 and Casp3 = 0 or PRAS40 = 0 and Rheb = 1 and GSK3 = 1 and Merlin = 0 and Casp3 = 0 or PRAS40 = 0 and Rheb = 1 and GSK3 = 1 and Merlin = 1 and E2F1 = 0 and CyclinB = 1 and Cdk1 = 1 and Casp3 = 0 or PRAS40 = 0 and Rheb = 1 and GSK3 = 1 and Merlin = 1 and E2F1 = 1 and Casp3 = 0 or PRAS40 = 1 and GSK3 = 0 and E2F1 = 1 and Casp3 = 0 or PRAS40 = 1 and GSK3 = 1 and E2F1 = 0 and CyclinB = 1 and Cdk1 = 1 and Casp3 = 0 or PRAS40 = 1 and GSK3 = 1 and E2F1 = 1 and Casp3 = 0; otherwise 0
   inputs: PRAS40 (inhibits), Rheb (activates), GSK3 (activates), Merlin (inhibits), E2F1 (activates), CyclinB (activates), Cdk1 (activates), Casp3 (inhibits)
- S6K: level 1 if mTORC1 = 1 and Casp3 = 0; otherwise 0
   inputs: mTORC1 (activates), Casp3 (inhibits)
- eIF4E: level 1 if mTORC1 = 1 and Casp3 = 0; otherwise 0
   inputs: mTORC1 (activates), Casp3 (inhibits)
- GSK3: level 1 if ERK = 0 and AKT_H = 0 or ERK = 1 and AKT_H = 0 and S6K = 0; otherwise 0
   inputs: ERK (inhibits), AKT_H (inhibits), S6K (inhibits)
- Integrin: level 1 if ECM = 1; otherwise 0
   inputs: ECM (activates)
- FAK: level 1 if Integrin = 1 and CyclinB = 0 and Casp3 = 0 or Integrin = 1 and CyclinB = 1 and Cdk1 = 0 and Casp3 = 0; otherwise 0
   inputs: Integrin (activates), CyclinB (inhibits), Cdk1 (inhibits), Casp3 (inhibits)
- Src: level 1 if RTK = 0 and Integrin = 0 and CyclinB = 1 and Cdk1 = 1 or RTK = 0 and Integrin = 1 and FAK = 0 and CyclinB = 1 and Cdk1 = 1 or RTK = 0 and Integrin = 1 and FAK = 1 or RTK = 1 and Integrin = 0 and CyclinB = 1 and Cdk1 = 1 or RTK = 1 and Integrin = 1; otherwise 0
   inputs: RTK (activates), Integrin (activates), FAK (activates), CyclinB (activates), Cdk1 (activates)
- Nectin3: level 1 if CellDensity_High = 0 and CellDensity_Low = 1 or CellDensity_High = 1; otherwise 0
   inputs: CellDensity_High (activates), CellDensity_Low (activates)
- Necl5: level 1 if CellDensity_High = 0 or CellDensity_High = 1 and Nectin3 = 0 or CellDensity_High = 1 and Nectin3 = 1 and FocalAdhesions = 1; otherwise 0
   inputs: CellDensity_High (inhibits), Nectin3 (inhibits), FocalAdhesions (activates)
- SPRY2: level 1 if RTK = 1 and Src = 1 and Necl5 = 0; otherwise 0
   inputs: RTK (activates), Src (activates), Necl5 (inhibits)
- J_Ecadherin: level 1 if Nectin3 = 1 and Ecadherin_mRNA_H = 0 and Ecadherin_mRNA = 1 and Casp3 = 0 or Nectin3 = 1 and Ecadherin_mRNA_H = 1 and Casp3 = 0; otherwise 0
   inputs: Nectin3 (activates), Ecadherin_mRNA_H (activates), Ecadherin_mRNA (activates), Casp3 (inhibits)
- J_bcatenin: level 1 if J_Ecadherin = 1 and Casp3 = 0; otherwise 0
   inputs: J_Ecadherin (activates), Casp3 (inhibits)
- J_acatenin: level 1 if J_bcatenin = 1; otherwise 0
   inputs: J_bcatenin (activates)
- FocalAdhesions: level 1 if Stiff_ECM = 0 and ECM = 1 and Integrin = 1 and FAK = 1 and YAP = 1 and IQGAP1_LeadingE = 1 and Rac1 = 1 or Stiff_ECM = 1 and ECM = 1 and Integrin = 1 and FAK = 1; otherwise 0
   inputs: Stiff_ECM (activates), ECM (activates), Integrin (activates), FAK (activates), YAP (activates), IQGAP1_LeadingE (activates), Rac1 (activates)
- Stress_Fibers: level 1 if CellDensity_High = 0 and Stiff_ECM = 1 and FocalAdhesions = 1; otherwise 0
   inputs: CellDensity_High (inhibits), Stiff_ECM (activates), FocalAdhesions (activates)
- YAP: level 1 if J_acatenin = 0 and FocalAdhesions = 1 and Stress_Fibers = 1 or J_acatenin = 1 and FocalAdhesions = 1 and Stress_Fibers = 1 and ApicalBasal_Pol = 0 or J_acatenin = 1 and FocalAdhesions = 1 and Stress_Fibers = 1 and ApicalBasal_Pol = 1 and Lats1_2 = 0 or J_acatenin = 1 and FocalAdhesions = 1 and Stress_Fibers = 1 and ApicalBasal_Pol = 1 and Lats1_2 = 1 and AMOT = 0 or J_acatenin = 1 and FocalAdhesions = 1 and Stress_Fibers = 1 and ApicalBasal_Pol = 1 and Lats1_2 = 1 and AMOT = 1 and Merlin = 0; otherwise 0
   inputs: J_acatenin (inhibits), FocalAdhesions (activates), Stress_Fibers (activates), ApicalBasal_Pol (inhibits), Lats1_2 (inhibits), AMOT (inhibits), Merlin (inhibits)
- TRIO: level 1 if YAP = 1; otherwise 0
   inputs: YAP (activates)
- WT1: level 1 if YAP = 1; otherwise 0
   inputs: YAP (activates)
- TAZ: level 1 if J_acatenin = 0 and Stress_Fibers = 1 or J_acatenin = 1 and Stress_Fibers = 1 and ApicalBasal_Pol = 0 or J_acatenin = 1 and Stress_Fibers = 1 and ApicalBasal_Pol = 1 and Lats1_2 = 0 or J_acatenin = 1 and Stress_Fibers = 1 and ApicalBasal_Pol = 1 and Lats1_2 = 1 and AMOT = 0 or J_acatenin = 1 and Stress_Fibers = 1 and ApicalBasal_Pol = 1 and Lats1_2 = 1 and AMOT = 1 and Merlin = 0; otherwise 0
   inputs: J_acatenin (inhibits), Stress_Fibers (activates), ApicalBasal_Pol (inhibits), Lats1_2 (inhibits), AMOT (inhibits), Merlin (inhibits)
- Ecadherin_mRNA_H: level 1 if YAP = 0 and Ecadherin_mRNA = 1 or YAP = 1 and WT1 = 0 and Ecadherin_mRNA = 1; otherwise 0
   inputs: YAP (inhibits), WT1 (inhibits), Ecadherin_mRNA (activates)
- ApicalBasal_Pol: level 1 if CellDensity_High = 1 and ECM = 1 and Nectin3 = 1 and J_Ecadherin = 1 and J_bcatenin = 1 and J_acatenin = 1 and Ecadherin_mRNA_H = 0 and Horizontal_Pol = 0 or CellDensity_High = 1 and ECM = 1 and Nectin3 = 1 and J_Ecadherin = 1 and J_bcatenin = 1 and J_acatenin = 1 and Ecadherin_mRNA_H = 1; otherwise 0
   inputs: CellDensity_High (activates), ECM (activates), Nectin3 (activates), J_Ecadherin (activates), J_bcatenin (activates), J_acatenin (activates), Ecadherin_mRNA_H (activates), Horizontal_Pol (inhibits)
- Mst1_2: level 1 if ApicalBasal_Pol = 1; otherwise 0
   inputs: ApicalBasal_Pol (activates)
- Lats1_2: level 1 if Mst1_2 = 1 and Merlin = 1; otherwise 0
   inputs: Mst1_2 (activates), Merlin (activates)
- AMOT: level 1 if Lats1_2 = 1 and Merlin = 1; otherwise 0
   inputs: Lats1_2 (activates), Merlin (activates)
- miR_29c: level 1 if YAP = 1; otherwise 0
   inputs: YAP (activates)
- PTEN_c: level 1 if ERK = 0 and S6K = 0 and GSK3 = 0 and miR_29c = 0 or ERK = 0 and S6K = 1 and miR_29c = 0 or ERK = 1 and S6K = 1 and GSK3 = 0 and miR_29c = 0; otherwise 0
   inputs: ERK (inhibits), S6K (activates), GSK3 (inhibits), miR_29c (inhibits)
- Merlin: level 1 if AKT_H = 0 and J_bcatenin = 1 and J_acatenin = 1 and PAK1 = 0; otherwise 0
   inputs: AKT_H (inhibits), J_bcatenin (activates), J_acatenin (activates), PAK1 (inhibits)
- IQGAP1_LeadingE: level 1 if CellDensity_High = 0 and Grb2 = 0 and FocalAdhesions = 1 and Horizontal_Pol = 0 and Rac1 = 1 or CellDensity_High = 0 and Grb2 = 0 and FocalAdhesions = 1 and Horizontal_Pol = 1 or CellDensity_High = 0 and Grb2 = 1 and FocalAdhesions = 1; otherwise 0
   inputs: CellDensity_High (inhibits), Grb2 (activates), FocalAdhesions (activates), Horizontal_Pol (activates), Rac1 (activates)
- Horizontal_Pol: level 1 if ECM = 1 and FAK = 1 and FocalAdhesions = 1 and TAZ = 1 and ApicalBasal_Pol = 0 and IQGAP1_LeadingE = 1; otherwise 0
   inputs: ECM (activates), FAK (activates), FocalAdhesions (activates), TAZ (activates), ApicalBasal_Pol (inhibits), IQGAP1_LeadingE (activates)
- Rac1: level 1 if Stiff_ECM = 0 and Nectin3 = 0 and Necl5 = 1 and FocalAdhesions = 1 and TRIO = 1 and Horizontal_Pol = 1 and miR_34 = 0 and Casp3 = 0 or Stiff_ECM = 0 and Nectin3 = 0 and Necl5 = 1 and FocalAdhesions = 1 and TRIO = 1 and Horizontal_Pol = 1 and miR_34 = 1 and miR_200 = 0 and Casp3 = 0 or Stiff_ECM = 0 and Nectin3 = 1 and Necl5 = 1 and J_Ecadherin = 0 and FocalAdhesions = 1 and TRIO = 1 and Horizontal_Pol = 1 and miR_34 = 0 and Casp3 = 0 or Stiff_ECM = 0 and Nectin3 = 1 and Necl5 = 1 and J_Ecadherin = 0 and FocalAdhesions = 1 and TRIO = 1 and Horizontal_Pol = 1 and miR_34 = 1 and miR_200 = 0 and Casp3 = 0 or Stiff_ECM = 0 and Nectin3 = 1 and Necl5 = 1 and J_Ecadherin = 1 and FocalAdhesions = 1 and TRIO = 1 and Merlin = 0 and Horizontal_Pol = 1 and miR_34 = 0 and Casp3 = 0 or Stiff_ECM = 0 and Nectin3 = 1 and Necl5 = 1 and J_Ecadherin = 1 and FocalAdhesions = 1 and TRIO = 1 and Merlin = 0 and Horizontal_Pol = 1 and miR_34 = 1 and miR_200 = 0 and Casp3 = 0 or Stiff_ECM = 1 and Necl5 = 1 and FocalAdhesions = 1 and TRIO = 1 and Horizontal_Pol = 1 and Casp3 = 0; otherwise 0
   inputs: Stiff_ECM (activates), Nectin3 (inhibits), Necl5 (activates), J_Ecadherin (inhibits), FocalAdhesions (activates), TRIO (activates), Merlin (inhibits), Horizontal_Pol (activates), miR_34 (inhibits), miR_200 (inhibits), Casp3 (inhibits)
- PAK1: level 1 if Rac1 = 1; otherwise 0
   inputs: Rac1 (activates)
- Fast_Migration: level 1 if FocalAdhesions = 1 and Stress_Fibers = 1 and Horizontal_Pol = 1 and PAK1 = 1; otherwise 0
   inputs: FocalAdhesions (activates), Stress_Fibers (activates), Horizontal_Pol (activates), PAK1 (activates)
- IKKa: level 1 if AKT_H = 1; otherwise 0
   inputs: AKT_H (activates)
- NfkB: level 1 if PAK1 = 0 and IKKa = 1 or PAK1 = 1; otherwise 0
   inputs: PAK1 (activates), IKKa (activates)
- c_Myb: level 1 if NfkB = 0 and E2F1 = 1 or NfkB = 1; otherwise 0
   inputs: NfkB (activates), E2F1 (activates)
- N_bcatenin: level 1 if GSK3 = 0 and Casp3 = 0 or GSK3 = 1 and ApicalBasal_Pol = 0 and Casp3 = 0; otherwise 0
   inputs: GSK3 (inhibits), ApicalBasal_Pol (inhibits), Casp3 (inhibits)
- SNAI1: level 1 if GSK3 = 0 and PAK1 = 0 and NfkB = 0 and miR_34 = 0 and ZEB1_H = 1 and ZEB1 = 1 or GSK3 = 0 and PAK1 = 0 and NfkB = 1 and ZEB1_H = 0 and ZEB1 = 1 or GSK3 = 0 and PAK1 = 0 and NfkB = 1 and ZEB1_H = 1 or GSK3 = 0 and PAK1 = 1 or GSK3 = 1 and PAK1 = 0 and NfkB = 1 and miR_34 = 0 and ZEB1_H = 0 and ZEB1 = 1 or GSK3 = 1 and PAK1 = 0 and NfkB = 1 and miR_34 = 0 and ZEB1_H = 1 or GSK3 = 1 and PAK1 = 0 and NfkB = 1 and miR_34 = 1 and ZEB1_H = 1 and ZEB1 = 1 or GSK3 = 1 and PAK1 = 1 and NfkB = 0 and miR_34 = 0 and ZEB1_H = 0 and ZEB1 = 1 or GSK3 = 1 and PAK1 = 1 and NfkB = 0 and miR_34 = 0 and ZEB1_H = 1 or GSK3 = 1 and PAK1 = 1 and NfkB = 0 and miR_34 = 1 and ZEB1_H = 1 and ZEB1 = 1 or GSK3 = 1 and PAK1 = 1 and NfkB = 1; otherwise 0
   inputs: GSK3 (inhibits), PAK1 (activates), NfkB (activates), miR_34 (inhibits), ZEB1_H (activates), ZEB1 (activates)
- LEF1: level 1 if NfkB = 0 and miR_200 = 0 and ZEB1_H = 0 and ZEB1 = 1 or NfkB = 0 and miR_200 = 0 and ZEB1_H = 1 or NfkB = 0 and miR_200 = 1 and ZEB1_H = 1 or NfkB = 1; otherwise 0
   inputs: NfkB (activates), miR_200 (inhibits), ZEB1_H (activates), ZEB1 (activates)
- SNAI2: level 1 if N_bcatenin = 0 and LEF1 = 0 and SNAI2 = 1 and Twist = 1 or N_bcatenin = 0 and LEF1 = 1 and SNAI2 = 0 and Twist = 1 and N_bcatenin_H = 1 or N_bcatenin = 0 and LEF1 = 1 and SNAI2 = 1 and Twist = 1 or N_bcatenin = 1 and Twist = 1; otherwise 0
   inputs: N_bcatenin (activates), LEF1 (activates), SNAI2 (activates), Twist (activates), N_bcatenin_H (activates)
- Twist: level 1 if NfkB = 0 and SNAI1 = 1 and miR_34 = 0 and Casp3 = 0 or NfkB = 1 and SNAI1 = 1 and Casp3 = 0; otherwise 0
   inputs: NfkB (activates), SNAI1 (activates), miR_34 (inhibits), Casp3 (inhibits)
- miR_34: level 1 if SNAI1 = 0 or SNAI1 = 1 and ZEB1_H = 0 and ZEB1 = 0; otherwise 0
   inputs: SNAI1 (inhibits), ZEB1_H (inhibits), ZEB1 (inhibits)
- miR_200: level 1 if c_Myb = 0 and SNAI1 = 0 or c_Myb = 0 and SNAI1 = 1 and Twist = 0 or c_Myb = 0 and SNAI1 = 1 and Twist = 1 and miR_200 = 0 and ZEB1_H = 0 and ZEB1 = 0 or c_Myb = 0 and SNAI1 = 1 and Twist = 1 and miR_200 = 0 and ZEB1_H = 0 and ZEB1 = 1 and p21 = 1 or c_Myb = 0 and SNAI1 = 1 and Twist = 1 and miR_200 = 0 and ZEB1_H = 1 and p21 = 1 or c_Myb = 0 and SNAI1 = 1 and Twist = 1 and miR_200 = 1 and ZEB1_H = 0 or c_Myb = 0 and SNAI1 = 1 and Twist = 1 and miR_200 = 1 and ZEB1_H = 1 and p21 = 1 or c_Myb = 1 and SNAI1 = 0 or c_Myb = 1 and SNAI1 = 1 and Twist = 0 or c_Myb = 1 and SNAI1 = 1 and Twist = 1 and ZEB1_H = 0 or c_Myb = 1 and SNAI1 = 1 and Twist = 1 and ZEB1_H = 1 and p21 = 1; otherwise 0
   inputs: c_Myb (activates), SNAI1 (inhibits), Twist (inhibits), miR_200 (activates), ZEB1_H (inhibits), ZEB1 (inhibits), p21 (activates)
- ZEB1_H: level 1 if LEF1 = 1 and SNAI2 = 0 and miR_200 = 0 and ZEB1 = 1 and N_bcatenin_H = 1 or LEF1 = 1 and SNAI2 = 1 and ZEB1 = 1 and N_bcatenin_H = 1; otherwise 0
   inputs: LEF1 (activates), SNAI2 (activates), miR_200 (inhibits), ZEB1 (activates), N_bcatenin_H (activates)
- ZEB1: level 1 if SNAI2 = 0 and miR_200 = 0 and b_catenin_TCF4 = 1 or SNAI2 = 1; otherwise 0
   inputs: SNAI2 (activates), miR_200 (inhibits), b_catenin_TCF4 (activates)
- N_bcatenin_H: level 1 if GSK3 = 0 and J_acatenin = 0 and N_bcatenin = 1 and miR_34 = 0 or GSK3 = 1 and J_acatenin = 0 and N_bcatenin = 1 and miR_34 = 0 and miR_200 = 0 and CyclinE = 0 and CyclinA = 0; otherwise 0
   inputs: GSK3 (inhibits), J_acatenin (inhibits), N_bcatenin (activates), miR_34 (inhibits), miR_200 (inhibits), CyclinE (inhibits), CyclinA (inhibits)
- Ecadherin_mRNA: level 1 if SNAI1 = 0 or SNAI1 = 1 and SNAI2 = 0 or SNAI1 = 1 and SNAI2 = 1 and Twist = 0 or SNAI1 = 1 and SNAI2 = 1 and Twist = 1 and ZEB1_H = 0 or SNAI1 = 1 and SNAI2 = 1 and Twist = 1 and ZEB1_H = 1 and ZEB1 = 0; otherwise 0
   inputs: SNAI1 (inhibits), SNAI2 (inhibits), Twist (inhibits), ZEB1_H (inhibits), ZEB1 (inhibits)
- b_catenin_TCF4: level 1 if SNAI1 = 1 and SNAI2 = 1 and N_bcatenin_H = 1; otherwise 0
   inputs: SNAI1 (activates), SNAI2 (activates), N_bcatenin_H (activates)
- p21: level 1 if p21_mRNA = 1 and CyclinE = 0 and Casp3 = 0; otherwise 0
   inputs: p21_mRNA (activates), CyclinE (inhibits), Casp3 (inhibits)
- pRB: level 1 if p27Kip1 = 0 and CyclinD1 = 0 and CyclinE = 0 and CyclinA = 0 and Casp3 = 0 or p27Kip1 = 1 and CyclinD1 = 0 and CyclinA = 0 and Casp3 = 0; otherwise 0
   inputs: p27Kip1 (activates), CyclinD1 (inhibits), CyclinE (inhibits), CyclinA (inhibits), Casp3 (inhibits)
- p27Kip1: level 1 if FoxO3 = 0 and FoxO1 = 0 and Necl5 = 0 and CyclinD1 = 0 and CyclinA = 0 and CyclinB = 0 and Casp3 = 0 or FoxO3 = 0 and FoxO1 = 0 and Necl5 = 0 and CyclinD1 = 0 and CyclinA = 0 and CyclinB = 1 and Cdk1 = 0 and Casp3 = 0 or FoxO3 = 0 and FoxO1 = 0 and Necl5 = 1 and CyclinD1 = 0 and CyclinE = 0 and CyclinA = 0 and CyclinB = 0 and Casp3 = 0 or FoxO3 = 0 and FoxO1 = 0 and Necl5 = 1 and CyclinD1 = 0 and CyclinE = 0 and CyclinA = 0 and CyclinB = 1 and Cdk1 = 0 and Casp3 = 0 or FoxO3 = 0 and FoxO1 = 1 and Necl5 = 0 and CyclinD1 = 0 and CyclinE = 0 and CyclinB = 0 and Casp3 = 0 or FoxO3 = 0 and FoxO1 = 1 and Necl5 = 0 and CyclinD1 = 0 and CyclinE = 0 and CyclinB = 1 and Cdk1 = 0 and Casp3 = 0 or FoxO3 = 0 and FoxO1 = 1 and Necl5 = 0 and CyclinD1 = 0 and CyclinE = 1 and CyclinA = 0 and CyclinB = 0 and Casp3 = 0 or FoxO3 = 0 and FoxO1 = 1 and Necl5 = 0 and CyclinD1 = 0 and CyclinE = 1 and CyclinA = 0 and CyclinB = 1 and Cdk1 = 0 and Casp3 = 0 or FoxO3 = 0 and FoxO1 = 1 and Necl5 = 1 and CyclinD1 = 0 and CyclinA = 0 and CyclinB = 0 and Casp3 = 0 or FoxO3 = 0 and FoxO1 = 1 and Necl5 = 1 and CyclinD1 = 0 and CyclinA = 0 and CyclinB = 1 and Cdk1 = 0 and Casp3 = 0 or FoxO3 = 1 and FoxO1 = 0 and Necl5 = 0 and CyclinD1 = 0 and CyclinE = 0 and CyclinB = 0 and Casp3 = 0 or FoxO3 = 1 and FoxO1 = 0 and Necl5 = 0 and CyclinD1 = 0 and CyclinE = 0 and CyclinB = 1 and Cdk1 = 0 and Casp3 = 0 or FoxO3 = 1 and FoxO1 = 0 and Necl5 = 0 and CyclinD1 = 0 and CyclinE = 1 and CyclinA = 0 and CyclinB = 0 and Casp3 = 0 or FoxO3 = 1 and FoxO1 = 0 and Necl5 = 0 and CyclinD1 = 0 and CyclinE = 1 and CyclinA = 0 and CyclinB = 1 and Cdk1 = 0 and Casp3 = 0 or FoxO3 = 1 and FoxO1 = 0 and Necl5 = 1 and CyclinD1 = 0 and CyclinA = 0 and CyclinB = 0 and Casp3 = 0 or FoxO3 = 1 and FoxO1 = 0 and Necl5 = 1 and CyclinD1 = 0 and CyclinA = 0 and CyclinB = 1 and Cdk1 = 0 and Casp3 = 0 or FoxO3 = 1 and FoxO1 = 1 and Necl5 = 0 and CyclinD1 = 0 and CyclinB = 0 and Casp3 = 0 or FoxO3 = 1 and FoxO1 = 1 and Necl5 = 0 and CyclinD1 = 0 and CyclinB = 1 and Cdk1 = 0 and Casp3 = 0 or FoxO3 = 1 and FoxO1 = 1 and Necl5 = 1 and CyclinD1 = 0 and CyclinE = 0 and CyclinB = 0 and Casp3 = 0 or FoxO3 = 1 and FoxO1 = 1 and Necl5 = 1 and CyclinD1 = 0 and CyclinE = 0 and CyclinB = 1 and Cdk1 = 0 and Casp3 = 0 or FoxO3 = 1 and FoxO1 = 1 and Necl5 = 1 and CyclinD1 = 0 and CyclinE = 1 and CyclinA = 0 and CyclinB = 0 and Casp3 = 0 or FoxO3 = 1 and FoxO1 = 1 and Necl5 = 1 and CyclinD1 = 0 and CyclinE = 1 and CyclinA = 0 and CyclinB = 1 and Cdk1 = 0 and Casp3 = 0; otherwise 0
   inputs: FoxO3 (activates), FoxO1 (activates), Necl5 (inhibits), CyclinD1 (inhibits), CyclinE (inhibits), CyclinA (inhibits), CyclinB (inhibits), Cdk1 (inhibits), Casp3 (inhibits)
- Myc: level 1 if ERK = 0 and eIF4E = 0 and GSK3 = 0 and pRB = 0 and E2F1 = 1 or ERK = 0 and eIF4E = 1 and GSK3 = 0 and YAP = 0 and pRB = 0 and E2F1 = 1 or ERK = 0 and eIF4E = 1 and GSK3 = 0 and YAP = 1 or ERK = 0 and eIF4E = 1 and GSK3 = 1 and pRB = 0 and E2F1 = 1 or ERK = 1 and eIF4E = 0 and YAP = 0 and pRB = 0 and E2F1 = 1 or ERK = 1 and eIF4E = 0 and YAP = 1 or ERK = 1 and eIF4E = 1 and GSK3 = 0 or ERK = 1 and eIF4E = 1 and GSK3 = 1 and YAP = 0 and pRB = 0 and E2F1 = 1 or ERK = 1 and eIF4E = 1 and GSK3 = 1 and YAP = 1; otherwise 0
   inputs: ERK (activates), eIF4E (activates), GSK3 (inhibits), YAP (activates), pRB (inhibits), E2F1 (activates)
- CyclinD1: level 1 if GSK3 = 0 and YAP = 0 and p21 = 0 and Myc = 1 and E2F1 = 1 and CHK1 = 0 or GSK3 = 0 and YAP = 0 and p21 = 1 and pRB = 0 and Myc = 1 and E2F1 = 1 and CHK1 = 0 or GSK3 = 0 and YAP = 1 and p21 = 0 and Myc = 0 and E2F1 = 1 and CHK1 = 0 or GSK3 = 0 and YAP = 1 and p21 = 0 and Myc = 1 and CHK1 = 0 or GSK3 = 0 and YAP = 1 and p21 = 1 and pRB = 0 and Myc = 0 and CyclinD1 = 1 and E2F1 = 1 and CHK1 = 0 or GSK3 = 0 and YAP = 1 and p21 = 1 and pRB = 0 and Myc = 1 and E2F1 = 1 and CHK1 = 0 or GSK3 = 1 and YAP = 0 and p21 = 0 and Myc = 1 and E2F1 = 1 and CHK1 = 0 or GSK3 = 1 and YAP = 0 and p21 = 1 and pRB = 0 and Myc = 1 and CyclinD1 = 1 and E2F1 = 1 and CHK1 = 0 or GSK3 = 1 and YAP = 1 and p21 = 0 and Myc = 0 and CyclinD1 = 1 and E2F1 = 1 and CHK1 = 0 or GSK3 = 1 and YAP = 1 and p21 = 0 and Myc = 1 and CyclinD1 = 0 and E2F1 = 1 and CHK1 = 0 or GSK3 = 1 and YAP = 1 and p21 = 0 and Myc = 1 and CyclinD1 = 1 and CHK1 = 0 or GSK3 = 1 and YAP = 1 and p21 = 1 and pRB = 0 and Myc = 1 and CyclinD1 = 1 and E2F1 = 1 and CHK1 = 0; otherwise 0
   inputs: GSK3 (inhibits), YAP (activates), p21 (inhibits), pRB (inhibits), Myc (activates), CyclinD1 (activates), E2F1 (activates), CHK1 (inhibits)
- E2F1: level 1 if YAP = 0 and pRB = 0 and Myc = 1 and E2F1 = 1 and CyclinA = 0 and CAD = 0 or YAP = 1 and pRB = 0 and Myc = 0 and E2F1 = 1 and CyclinA = 0 and CAD = 0 or YAP = 1 and pRB = 0 and Myc = 1 and CyclinA = 0 and CAD = 0; otherwise 0
   inputs: YAP (activates), pRB (inhibits), Myc (activates), E2F1 (activates), CyclinA (inhibits), CAD (inhibits)
- CyclinE: level 1 if pRB = 0 and p27Kip1 = 0 and E2F1 = 1 and Cdc6 = 1 and Pre_RC = 1 and CHK1 = 0 and Casp3 = 0; otherwise 0
   inputs: pRB (inhibits), p27Kip1 (inhibits), E2F1 (activates), Cdc6 (activates), Pre_RC (activates), CHK1 (inhibits), Casp3 (inhibits)
- ORC: level 1 if E2F1 = 0 and Cdc6 = 1 and Cdt1 = 1 and Pre_RC = 1 or E2F1 = 1; otherwise 0
   inputs: E2F1 (activates), Cdc6 (activates), Cdt1 (activates), Pre_RC (activates)
- Cdc6: level 1 if E2F1 = 0 and ORC = 1 and Cdc6 = 1 and Cdt1 = 1 and Pre_RC = 1 and CyclinA = 0 and Casp3 = 0 or E2F1 = 0 and ORC = 1 and Cdc6 = 1 and Cdt1 = 1 and Pre_RC = 1 and CyclinA = 1 and f4N_DNA = 0 and Casp3 = 0 or E2F1 = 1 and ORC = 1 and Cdc6 = 0 and Plk1 = 0 and CyclinA = 0 and Casp3 = 0 or E2F1 = 1 and ORC = 1 and Cdc6 = 0 and Plk1 = 0 and CyclinA = 1 and f4N_DNA = 0 and Casp3 = 0 or E2F1 = 1 and ORC = 1 and Cdc6 = 1 and Cdt1 = 0 and Plk1 = 0 and CyclinA = 0 and Casp3 = 0 or E2F1 = 1 and ORC = 1 and Cdc6 = 1 and Cdt1 = 0 and Plk1 = 0 and CyclinA = 1 and f4N_DNA = 0 and Casp3 = 0 or E2F1 = 1 and ORC = 1 and Cdc6 = 1 and Cdt1 = 1 and Pre_RC = 0 and Plk1 = 0 and CyclinA = 0 and Casp3 = 0 or E2F1 = 1 and ORC = 1 and Cdc6 = 1 and Cdt1 = 1 and Pre_RC = 0 and Plk1 = 0 and CyclinA = 1 and f4N_DNA = 0 and Casp3 = 0 or E2F1 = 1 and ORC = 1 and Cdc6 = 1 and Cdt1 = 1 and Pre_RC = 1 and CyclinA = 0 and Casp3 = 0 or E2F1 = 1 and ORC = 1 and Cdc6 = 1 and Cdt1 = 1 and Pre_RC = 1 and CyclinA = 1 and f4N_DNA = 0 and Casp3 = 0; otherwise 0
   inputs: E2F1 (activates), ORC (activates), Cdc6 (activates), Cdt1 (activates), Pre_RC (activates), Plk1 (inhibits), CyclinA (inhibits), f4N_DNA (inhibits), Casp3 (inhibits)

This is Regan2022 - Mechanosensitive EMT model (SBML model, repository sybila/biodivine-boolean-models).

Publication: PMID 36968076

This file contains a 136-node modular Boolean network model of EMT triggered by biomechanical and growth signaling crosstalk, linked to a published network of epithelial contact inhibition, proliferation, and apoptosis (MODEL2006170001). This model reproduces the ability of the core EMT transcriptional network to maintain distinct epithelial, hybrid E/M and mesenchymal states, as well as EMT driven by mitogens such as EGF on stiff ECM. We also reproduce the observed lack of stepwise MET, in that our model's dynamics does not pass through the hybrid E/M state during MET. We show that in the absence of strong autocrine signals such as TGFβ (not included in this version), cells cannot maintain their mesenchymal state in the absence of mitogens, on softer matrices, or at high cell density. (part 1 of 2)